Pathway figure: Heme biosynthesis pathway and its role in emerging applications of protoporphyrin IX (PpIX)
Paper: Protoporphyrin IX Beyond Conventional Applications: A Review of Emerging Research Directions. Mustafa Kemal Ruhi, et al. Life (Basel). 2025 Oct;15(10). PMC12564959, F1
Automatic matches of the figure's words to Homo sapiens gene names (unchecked): UROS, FECH, CPOX, PPOX, UROD

Caption: Heme biosynthesis pathway and its role in emerging applications of protoporphyrin IX (PpIX). The top section shows the key steps of the heme biosynthesis pathway, highlighting PpIX (represented as a black serrated ring) and heme (represented as a black serrated ring with Fe2+ at its center) production. The branches below illustrate the mechanisms in applications of exogenous aminolevulinic acid (5-ALA), administered with or without ferrous iron, including liquid biopsy; targeted photodynamic therapy of resistant cancer cells; and maintenance of neurological and mental health. HO-1: Heme oxygenase-1, PBGS: Porphobilinogen Synthase, PBGD: Porphobilinogen Deaminase, UROS: Uroporphyrinogen III Synthase, UROD: Uroporphyrinogen Decarboxylase, CPOX: Coproporphyrinogen Oxidase, PPOX: Protoporphyrinogen Oxidase, FECH: Ferrochelatase
